Retinaldehyde
Rodentia, Comparative Toxicogenomics Database, MeSH D012172

Interactions in context:
- AKR1B1 protein results in increased metabolism of Retinaldehyde (PMID 21329680)
- AKR1B8 protein results in increased metabolism of Retinaldehyde (PMID 21329680)
